Ortholog: 4-amino-anhydrotetracycline N4-methyltransferase
KEGG ortholog K14255
Symbol: oxyT, ctcO, cts6
EC: 2.1.1.335

[Reactions catalysed]
- 4-Amino-anhydrotetracycline + 2 S-Adenosyl-L-methionine <=> Anhydrotetracycline + 2 S-Adenosyl-L-homocysteine (R09191)
- S-Adenosyl-L-methionine + 4-Amino-anhydrotetracycline <=> S-Adenosyl-L-homocysteine + 4-Methylamino-4-de(dimethylamino)anhydrotetracycline (R11520)
- S-Adenosyl-L-methionine + 4-Methylamino-4-de(dimethylamino)anhydrotetracycline <=> S-Adenosyl-L-homocysteine + Anhydrotetracycline (R11521)
- 4-Aminoanhydrochlortetracycline + 2 S-Adenosyl-L-methionine <=> Anhydrochlortetracycline + 2 S-Adenosyl-L-homocysteine (R09200)

[Pathways]
- Tetracycline biosynthesis (map00253)
- Biosynthesis of type II polyketide products (map01057)
- Metabolic pathways (map01100)
- Biosynthesis of secondary metabolites (map01110)

[Modules]
- Tetracycline/oxytetracycline biosynthesis, pretetramide => tetracycline/oxytetracycline (M00780)
- Chlortetracycline biosynthesis, pretetramide => chlortetracycline (M00823)

[Functional classification]
- KEGG Orthology (KO) > Brite Hierarchies > Protein families: metabolism > Polyketide biosynthesis proteins
- Enzymes > 2. Transferases > 2.1  Transferring one-carbon groups > 2.1.1  Methyltransferases > 2.1.1.335  4-amino-anhydrotetracycline N4-methyltransferase
- Polyketide biosynthesis proteins > Polyketide tailoring proteins > Methylase

[References]
- Zhang W et al. Engineered biosynthesis of a novel amidated polyketide, using the malonamyl-specific initiation module from the oxytetracycline polyketide synthase. Appl Environ Microbiol 72:2573-80 (2006) doi:10.1128/AEM.72.4.2573-2580.2006
- Zhang W et al. Identifying the minimal enzymes required for anhydrotetracycline biosynthesis. J Am Chem Soc 130:6068-9 (2008) doi:10.1021/ja800951e
